1-Azepan-1-Yl-2-Phenyl-2-(4-Thioxo-1,4-Dihydro-Pyrazolo[3,4-D]Pyrimidin-5-Yl)Ethanone Adduct Drug Metabolism (SMP0127816)

Organism: Homo sapiens
Category: Metabolite Pathway / Metabolic

Compounds and other labels in the diagram
Amino acids; Protein